Kinetic measurements of one enzymatic reaction
Saccharomyces cerevisiae: asparaginase (EC 3.5.1.1).
  forward direction; pH 7, 25 °C; Km(Glycyl-D-asparagine) 0.0004 M, Vmax 0.0001333 mol s^-1 g^-1
Saccharomyces cerevisiae: asparaginase (EC 3.5.1.1), ASP3-1 (P0CZ17). Source: Characterization of two forms of asparaginase in Saccharomyces cerevisiae (PMID 342521).
  forward direction; rate law Michaelis-Menten; pH 7, 25 °C; Vmax 8.333e-05 to 0.0001667 mol s^-1 g^-1, Km(Glycyl-D-asparagine) 0.0004 M

Reaction: H2O + Glycyl-D-asparagine <-> NH3 + Glycyl-D-aspartate (SABIO-RK)
MetaNetX Reaction: MNXR130703